hsa-miR-125b-5p
Type: microRNA
Organism: Homo sapiens
Identifier: URS0000209905_9606

Targets:
hsa-miR-125b-5p (microRNA) represses the expression of SPHK1 by post transcriptional regulation. PMID 26807182